Pathway figure: Model Integrating the Roles of the Different BAM Proteins into the Pathway of Starch Degradation.This model places BAM3 at the heart of starch degradation
Paper: β-AMYLASE4, a Noncatalytic Protein Required for Starch Breakdown, Acts Upstream of Three Active β-Amylases in Arabidopsis Chloroplasts. Daniel C. Fulton, et al. Plant Cell. 2008 Apr;20(4):1040-1058. PMC2390740, F11

Caption: Model Integrating the Roles of the Different BAM Proteins into the Pathway of Starch Degradation.This model places BAM3 at the heart of starch degradation. BAM1 plays an overlapping role with BAM3. Our data indicate that additional α- or β-amylases may also contribute to starch degradation. Linear malto-oligosaccharides released by the combination of α-amylase and the debranching enzymes ISA3 and LDA (), or through the action of disproportionating enzyme (D-enzyme DPE1; ), may also provide substrates for the β-amylases. The model proposes that BAM4 acts in a regulatory capacity, upstream of BAM1 and BAM3. A possible target area for regulation could be the process of glucan phosphorylation, mediated by glucan, water dikinase (GWD; ) and phosphoglucan, water dikinase (PWD; ; ). GWD activity, like that of BAM1, is reported to be redox-regulated (; ). We speculate that maltose levels might modulate the action of BAM4, although this remains to be tested experimentally.
